CLIC5: innate immunity interactions
Curated in InnateDB. Organism: Homo sapiens.

CLIC5 interacts with EZR (physical association). pull down, placenta, PMID 10793131
Phosphorylation of CLIC5 by SRPK1 (phosphorylation reaction; SRPK1 as enzyme, CLIC5 as enzyme target). protein kinase assay, PMID 23602568